PCSK1: pathway-derived functional interactions
Reactome functional interaction network. Organism: Homo sapiens.

PCSK1 acts on [catalysis] GCG, GHRL, GIP, INS, POMC.
PCSK1 is acted on by [expression control] ATF1, CREB1.